Causal activity model. Organism: Danio rerio.

1. activity of ly96 [mutant phenotype: PMID 33472906]
   is causally upstream of or within response to lipopolysaccharide [mutant phenotype: PMID 33472906]

2. activity of ly96 [mutant phenotype: PMID 33472906]
   is causally upstream of or within regulation of cytokine production involved in immune response [mutant phenotype: PMID 33472906]
Other statements:
- ly96
- molecular_function
- regulation of cytokine production involved in immune response
- response to lipopolysaccharide

Gene products: ly96

Model: Response to lipopolysaccharide enabled by ly96 Drer